A KEGG ortholog group

## Functional classification
KEGG Orthology (KO) > Not Included in Pathway or Brite > Unclassified: metabolism > Enzymes with EC numbers
Enzymes > 1. Oxidoreductases > 1.14  Acting on paired donors, with incorporation or reduction of molecular oxygen > 1.14.11  With 2-oxoglutarate as one donor, and incorporation of one atom of oxygen into each donor > 1.14.11.56  this ortholog

Name of this ortholog: L-proline cis-4-hydroxylase
KEGG ortholog K21614
Symbol: p4H
EC: 1.14.11.56

## References
Hara R and Kino K. Characterization of novel 2-oxoglutarate dependent dioxygenases converting L-proline to cis-4-hydroxy-l-proline. Biochem Biophys Res Commun 379:882-6 (2009) doi:10.1016/j.bbrc.2008.12.158
